Multidrug resistance protein MdtO (mdtO, b4081, UniProt P32715)

Organism: Escherichia coli K-12 MG1655
General function: sulfathiazole transport
Specific function: Could be involved in resistance to puromycin, acriflavine and tetraphenylarsonium chloride.

Gene Ontology
Function: integral component of membrane; plasma membrane; response to antibiotic; sulfathiazole transmembrane transport; sulfathiazole transmembrane transporter activity; sulfathiazole transport